MF63 compound
Rattus norvegicus, Comparative Toxicogenomics Database, MeSH C526699

Interactions in context:
- [BDNF protein co-treated with MF63 compound co-treated with Estradiol] inhibits the reaction [Paraquat results in increased expression of APP protein alternative form] (PMID 32738378)
- [BDNF protein co-treated with MF63 compound] promotes the reaction [Estradiol inhibits the reaction [Paraquat results in increased expression of APP protein alternative form]] (PMID 32738378)
- MF63 compound inhibits the reaction [Paraquat results in increased expression of APP protein alternative form] (PMID 32738378)
- [BDNF protein co-treated with MF63 compound co-treated with Estradiol] inhibits the reaction [Paraquat results in increased phosphorylation of MAPT protein] (PMID 32738378)
- [BDNF protein co-treated with MF63 compound] promotes the reaction [Estradiol inhibits the reaction [Paraquat results in increased phosphorylation of MAPT protein]] (PMID 32738378)
- [Estradiol co-treated with MF63 compound] inhibits the reaction [Paraquat results in decreased expression of BDNF protein] (PMID 32738378)
- MF63 compound inhibits the reaction [Paraquat results in decreased expression of BDNF protein] (PMID 32738378)
- MF63 compound inhibits the reaction [Paraquat results in increased phosphorylation of MAPT protein] (PMID 32738378)

Effects on cell and tissue processes:
- MF63 compound inhibits the reaction [Paraquat results in increased activation of cysteine-type endopeptidase activity], in Hippocampus, Neurons, Cells, Cultured (PMID 32738378)
- MF63 compound inhibits the reaction [Paraquat results in decreased cellular metabolic process], in Hippocampus, Neurons, Cells, Cultured (PMID 32738378)
- [BDNF protein co-treated with MF63 compound co-treated with Estradiol] inhibits the reaction [[Paraquat affects hydrogen peroxide metabolic process] which results in increased abundance of Hydrogen Peroxide], in Hippocampus, Neurons, Cells, Cultured (PMID 32738378)
- [BDNF protein co-treated with MF63 compound] promotes the reaction [Estradiol inhibits the reaction [[Paraquat affects hydrogen peroxide metabolic process] which results in increased abundance of Hydrogen Peroxide]], in Hippocampus, Neurons, Cells, Cultured (PMID 32738378)
- MF63 compound inhibits the reaction [[Paraquat affects hydrogen peroxide metabolic process] which results in increased abundance of Hydrogen Peroxide], in Hippocampus, Neurons, Cells, Cultured (PMID 32738378)
- [BDNF protein co-treated with MF63 compound co-treated with Estradiol] inhibits the reaction [[Paraquat affects lipid catabolic process] which results in increased abundance of Malondialdehyde], in Hippocampus, Neurons, Cells, Cultured (PMID 32738378)
- [BDNF protein co-treated with MF63 compound] promotes the reaction [Estradiol inhibits the reaction [[Paraquat affects lipid catabolic process] which results in increased abundance of Malondialdehyde]], in Hippocampus, Neurons, Cells, Cultured (PMID 32738378)
- MF63 compound inhibits the reaction [[Paraquat affects lipid catabolic process] which results in increased abundance of Malondialdehyde], in Hippocampus, Neurons, Cells, Cultured (PMID 32738378)
- MF63 compound inhibits the reaction [[Paraquat affects prostaglandin metabolic process] which results in increased abundance of Dinoprostone], in Hippocampus, Neurons, Cells, Cultured (PMID 32738378)
- [BDNF protein co-treated with MF63 compound co-treated with Estradiol] inhibits the reaction [Paraquat results in increased protein oxidation], in Hippocampus, Neurons, Cells, Cultured (PMID 32738378)
- [BDNF protein co-treated with MF63 compound] promotes the reaction [Estradiol inhibits the reaction [Paraquat results in increased protein oxidation]], in Hippocampus, Neurons, Cells, Cultured (PMID 32738378)
- MF63 compound inhibits the reaction [Paraquat results in increased protein oxidation], in Hippocampus, Neurons, Cells, Cultured (PMID 32738378)
